# Acp6, acid phosphatase 6, lysophosphatidic (Macaca mulatta)

Lipid-related gene in the LIPID MAPS Proteome Database (LMP013129). Gene ID 295305. UniProt Q4FZU0.

Alternate names: lysophosphatidic acid phosphatase type 6;
Map Location: 2q34